Glycolysis / Gluconeogenesis in Rickettsia helvetica
Subsystem of Lesiczka2024 - Genome-scale metabolic model of Rickettsia helvetica (BioModels MODEL2404170002), a genome-scale metabolic model of Rickettsia helvetica. It holds 1 reaction and 1 gene.
The model assigns no subsystems; reactions are grouped by the KEGG pathway of their KEGG reaction, so a group may be only a fragment of its pathway.

1. Pyruvate kinase (PYK), EC 2.7.1.40
   ADP + H+ + Phosphoenolpyruvate -> ATP + Pyruvate  (cytosol)
   Genes: Ir9_Rh_00301